# candicidin polyketide synthase FscF
KEGG ortholog K25145
Symbol: fscF

Pathways:
Type I polyketide structures (map01052)

Functional classification:
KEGG Orthology (KO) > Brite Hierarchies > Protein families: metabolism > Polyketide biosynthesis proteins
Polyketide biosynthesis proteins > Polyketide synthase (PKS) > Modular type I PKS > cis-AT PKS > Candicidin PKS

References:
Chen S et al. Organizational and mutational analysis of a complete FR-008/candicidin gene cluster encoding a structurally related polyene complex. Chem Biol 10:1065-76 (2003) doi:10.1016/j.chembiol.2003.10.007
